One subsystem of iECSE_1348, a genome-scale metabolic model of Escherichia coli SE11: 7 reactions and 5 genes.

1. Tartrate facilitated transport periplasm
   L-tartrate [periplasm] <=> L-tartrate [cytosol]

2. 4 hydroxyphenylacetate transport in via proton symport periplasm
   4-Hydroxyphenylacetate [periplasm] + H+ [periplasm] => 4-Hydroxyphenylacetate [cytosol] + H+ [cytosol]
   Genes: ECSE_4623

3. Aminoimidazole riboside facilitated transport periplasm
   Aminoimidazole-riboside [periplasm] <=> Aminoimidazole-riboside [cytosol]

4. L cystine uptake via ABC system periplasm, EC 3.6.3.21
   ATP [cytosol] + L Cystine [periplasm] + H2O [cytosol] => ADP [cytosol] + L Cystine [cytosol] + H+ [cytosol] + Phosphate [cytosol]

5. Oxaloacetate transport via proton symport 2 H  periplasm
   2 H+ [periplasm] + Oxaloacetate [periplasm] => 2 H+ [cytosol] + Oxaloacetate [cytosol]
   Genes: ECSE_3797

6. Cellobiose transport via PEPPyr  periplasm
   Cellobiose [periplasm] + Phosphoenolpyruvate [cytosol] => Cellobiose 6 phosphate [cytosol] + Pyruvate [cytosol]
   Genes: ECSE_1625 and ECSE_1626 and ECSE_1627

7. Salicin transport via PEPPyr  periplasm
   Phosphoenolpyruvate [cytosol] + Salicin [periplasm] => Pyruvate [cytosol] + Salicin 6-phosphate [cytosol]
   Genes: ECSE_1625 and ECSE_1626 and ECSE_1627

Genes: ECSE_4623, ECSE_3797, ECSE_1625, ECSE_1626, ECSE_1627

Subsystem: Transport Inner Membrane